Transferred to 3.5.1.116
EC 3.5.3.19
Class: Hydrolases > Acting on carbon-nitrogen bonds, other than peptide bonds > In linear amidines

[Comment]
- Transferred entry: ureidoglycolate hydrolase. Now EC 3.5.1.116, ureidoglycolate amidohydrolase

[History]
- EC 3.5.3.19 created 1992, deleted 2014
